EC 2.5.1.139: umbelliferone 6-dimethylallyltransferase

Class: Transferases (EC 2.-.-.-) > Transferring alkyl or aryl groups, other than methyl groups (EC 2.5.-.-) > Transferring alkyl or aryl groups, other than methyl groups (EC 2.5.1.-)
Reaction catalysed:
- umbelliferone + dimethylallyl diphosphate = demethylsuberosin + diphosphate
Rhea reactions: umbelliferone + dimethylallyl diphosphate = demethylsuberosin + diphosphate (RHEA:51868); umbelliferone + dimethylallyl diphosphate = osthenol + diphosphate (RHEA:51872)
Comments:
- The enzyme from parsley (Petroselinum crispum) is specific for umbelliferone and dimethylallyl diphosphate.
- A minor product is osthenol, which is produced by transfer of the dimethylallyl group to C-8 of umbelliferone.

Swiss-Prot proteins (1 in 1 organisms):
- Petroselinum crispum (Parsley) (Petroselinum hortense): PcPT (W0SKS3)
